Curated chemical-gene interactions, Comparative Toxicogenomics Database
Organism: Chrysemys picta

Interactions in context:
- the compound inhibits the reaction [[6-fluorotestosterone co-treated with Norgestrel] binds to and results in increased activity of AR protein] (PMID 33049310)
- the compound binds to and results in increased activity of ESR1 protein (PMID 33049310)

Compound: tributyl phosphate (MeSH C009524)
